Finasteride
Danio rerio, Comparative Toxicogenomics Database, MeSH D018120

Interactions in context:
- Finasteride inhibits the reaction [[ESR2B protein co-treated with Norethindrone] results in increased expression of CYP19A1B protein] (PMID 27245768)
- Finasteride binds to and results in decreased activity of ESR1 protein (PMID 33049310)
- Finasteride binds to and results in increased activity of ESR2A protein (PMID 33049310)
- Finasteride binds to and results in increased activity of ESR2B protein (PMID 33049310)
- Finasteride binds to and results in decreased activity of THRB protein (PMID 33049310)
